Ortholog: leucine-rich repeat-containing protein 17
KEGG ortholog K25432
Symbol: LRRC17

[Functional classification]
* KEGG Orthology (KO) > Not Included in Pathway or Brite > Unclassified: signaling and cellular processes > Signaling proteins

[Genes in model organisms]
* Homo sapiens (human): LRRC17
* Mus musculus (house mouse): Lrrc17
* Rattus norvegicus (rat): Lrrc17
* Danio rerio (zebrafish): lrrc17

[References]
* Kim D et al. A cDNA encoding a putative 37 kDa leucine-rich repeat (LRR) protein, p37NB, isolated from S-type neuroblastoma cell has a differential tissue distribution. Biochim Biophys Acta 1309:183-8 (1996) PMID:8982252
* Kim T et al. Identification of LRRc17 as a negative regulator of receptor activator of NF-kappaB ligand (RANKL)-induced osteoclast differentiation. J Biol Chem 284:15308-16 (2009) doi:10.1074/jbc.M807722200
